One subsystem of Recon3D, a genome-scale metabolic model of Homo sapiens, version 3.01: 1146 reactions and 94 genes (part 7 of 8).

- H+ + NADPH + 2-Trans-9,12,15,18,21-All-Cis-Tetracosahexaenoyl Coenzyme A <-> NADP+ + Tetracosa-9,12,15,18,21-All-Cis-Pentaenoyl Coenzyme A in the endoplasmic reticulum. RE3123R, encoded by ELOVL1. PMID 10970790.
- Oxygen + Tetracosa-6,9,12,15,18,21-All-Cis-Hexaenoyl Coenzyme A -> Hydrogen Peroxide + Trans-2-All-Cis-6,9,12,15,18,21-Tetracosaheptaenoyl Coenzyme A in the peroxisome. Acyl Coenzyme A Oxidase (EC 1.3.3.6), encoded by ACOX3 or ACOX2 or ACOX1. PMID 11734209.
- H2O + Trans-2-All-Cis-6,9,12,15,18,21-Tetracosaheptaenoyl Coenzyme A <-> (3S)-Hydroxy-Tetracosa-6,9,12,15,18,21-All-Cis-Hexaenoyl Coenzyme A in the peroxisome. Enoyl Coenzyme A Hydratase (EC 4.2.1.17), encoded by EHHADH. PMID 11734209.
- NAD+ + (3S)-Hydroxy-Tetracosa-6,9,12,15,18,21-All-Cis-Hexaenoyl Coenzyme A <-> H+ + NADH + 3-Oxo-All-Cis-6,9,12,15,18,21-Tetracosahexaenoyl Coenzyme A in the peroxisome. 3-Hydroxyacyl Coenzyme A Dehydrogenase (EC 1.1.1.35), encoded by HSD17B4 or EHHADH. PMID 11734209.
- ATP + CoA + 6Z,9Z,12Z,15Z,18Z,21Z-Tetracosahexaenoic Acid <-> AMP + Diphosphate + Tetracosa-6,9,12,15,18,21-All-Cis-Hexaenoyl Coenzyme A in the endoplasmic reticulum. Long-Chain-Fatty-Acid- Coenzyme A Ligase (EC 6.2.1.3), encoded by SLC27A2 or ACSL4 or ACSL3 or ACSL1 or ACSL5 or ACSL6. PMID 9784915. IT - fixed proton
- 3 H+ + NADPH + Docosa-4,7,10,13,16,19-All-Cis-Hexaenoyl Coenzyme A <-> NADP+ + Adrenoyl Coenzyme A in the cytosol. RE3147C, no gene assigned. PMID 10970790.
- ATP + CoA + Adrenic Acid <-> AMP + Diphosphate + Adrenoyl Coenzyme A in the cytosol. Fatty-Acid- Coenzyme A Ligase (EC 6.2.1.3), encoded by ACSL1. PMID 15292367.
- Adrenoyl Coenzyme A + Malonyl Coenzyme A -> H+ + CO2 + CoA + 3-Oxo-All-Cis-6,9,12,15,18-Tetracosapentaenoyl Coenzyme A in the cytosol. RE3148C, encoded by ELOVL4 or ELOVL6 or ELOVL5 or ELOVL2. PMID 10970790.
- H+ + NADPH + 3-Oxo-All-Cis-6,9,12,15,18-Tetracosapentaenoyl Coenzyme A <-> NADP+ + 3(S)-Hydroxy-Tetracosa-9,12,15,18,21-All-Cis-Pentaenoyl Coenzyme A in the cytosol. RE3125 (EC 5.1.99.4), no gene assigned. PMID 10970790.
- 3(S)-Hydroxy-Tetracosa-9,12,15,18,21-All-Cis-Pentaenoyl Coenzyme A <-> H2O + 2-Trans-9,12,15,18,21-All-Cis-Tetracosahexaenoyl Coenzyme A in the cytosol. RE3126 (EC 1.3.3.6), no gene assigned. PMID 10970790.
- H+ + NADPH + 2-Trans-9,12,15,18,21-All-Cis-Tetracosahexaenoyl Coenzyme A <-> NADP+ + Tetracosa-9,12,15,18,21-All-Cis-Pentaenoyl Coenzyme A in the cytosol. RE3123, no gene assigned. PMID 10970790.
- H2O + Adrenoyl Coenzyme A -> H+ + CoA + Adrenic Acid in the cytosol. Palmitoyl Coenzyme A Hydrolase (EC 3.1.2.2), encoded by ACOT7 or ACOT2 or BAAT or ACOT4 or ACOT1 or ACOT6 or LOC344967.
- 3 H+ + NADPH + Docosa-4,7,10,13,16,19-All-Cis-Hexaenoyl Coenzyme A <-> NADP+ + Adrenoyl Coenzyme A in the endoplasmic reticulum. RE3147R, encoded by ELOVL1. PMID 10970790.
- Malonyl Coenzyme A + Adrenoyl Coenzyme A -> H+ + CO2 + CoA + 3-Oxo-All-Cis-6,9,12,15,18-Tetracosapentaenoyl Coenzyme A in the endoplasmic reticulum. RE3148R (EC 1.1.1.50), encoded by ELOVL1 or ELOVL6 or ELOVL5 or ELOVL2. PMID 10970790.
- H+ + NADPH + 3-Oxo-Tetracosa-9,12,15,18-All-Cis-Tetraenoyl Coenzyme A <-> NADP+ + 3(S)-Hydroxy-Tetracosa-12,15,18,21-All-Cis-Tetraenoyl Coenzyme A in the cytosol. RE3154, no gene assigned. PMID 10970790.
- 3(S)-Hydroxy-Tetracosa-12,15,18,21-All-Cis-Tetraenoyl Coenzyme A <-> H2O + 2-Trans-9,12,15,18-All-Cis-Tetracosapentaenoyl Coenzyme A in the cytosol. RE3155, no gene assigned. PMID 10970790.
- H+ + NADPH + 2-Trans-9,12,15,18-All-Cis-Tetracosapentaenoyl Coenzyme A <-> NADP+ + Tetracosa-9,12,15,18-All-Cis-Tetraenoyl Coenzyme A in the cytosol. RE3150, no gene assigned. PMID 10970790.
- H+ + NADPH + 3-Oxo-Tetracosa-12,15,18,21-All-Cis-Tetraenoyl Coenzyme A <-> NADP+ + 3(S)-Hydroxy-Tetracosa-12,15,18,21-All-Cis-Tetraenoyl Coenzyme A in the cytosol. RE3175, no gene assigned. PMID 10970790.
- 3(S)-Hydroxy-Tetracosa-12,15,18,21-All-Cis-Tetraenoyl Coenzyme A <-> H2O + Trans,Cis,Cis,Cis,Cis-2,12,15,18,21-Tetracosapentaenoyl Coenzyme A in the cytosol. RE3176, no gene assigned. PMID 10970790.
- H+ + NADPH + Trans,Cis,Cis,Cis,Cis-2,12,15,18,21-Tetracosapentaenoyl Coenzyme A <-> NADP+ + 12Z,15Z,18Z,21Z-Tetracosatetraenoyl Coenzyme A in the cytosol. RE3173, no gene assigned. PMID 10970790.
- H2O + 12Z,15Z,18Z,21Z-Tetracosatetraenoyl Coenzyme A -> H+ + CoA + 12Z,15Z,18Z,21Z-Tetracosatetraenoic Acid in the cytosol. Palmitoyl Coenzyme A Hydrolase (EC 3.1.2.2), encoded by ACOT7 or ACOT2 or BAAT or ACOT4 or ACOT1 or ACOT6 or LOC344967.
- Oxygen + Tetracosa-6,9,12,15,18-All-Cis-Pentaenoyl Coenzyme A -> Hydrogen Peroxide + Trans-2-All-Cis-6,9,12,15,18-Tetracosahexaenoyl Coenzyme A in the peroxisome. Acyl Coenzyme A Oxidase (EC 1.3.3.6), encoded by ACOX3 or ACOX2 or ACOX1. PMID 11734209.
- H2O + Trans-2-All-Cis-6,9,12,15,18-Tetracosahexaenoyl Coenzyme A <-> 3(S)-Hydroxy-Tetracosa-6,9,12,15,18-All-Cis-Pentaenoyl Coenzyme A in the peroxisome. Enoyl Coenzyme A Hydratase (EC 4.2.1.17), encoded by EHHADH. PMID 11734209.
- NAD+ + 3(S)-Hydroxy-Tetracosa-6,9,12,15,18-All-Cis-Pentaenoyl Coenzyme A <-> H+ + NADH + 3-Oxo-All-Cis-6,9,12,15,18-Tetracosapentaenoyl Coenzyme A in the peroxisome. 3-Hydroxyacyl Coenzyme A Dehydrogenase (EC 1.1.1.35), encoded by HSD17B4 or EHHADH. PMID 11734209.
- ATP + CoA + 6Z,9Z,12Z,15Z,18Z-Tetracosapentaenoic Acid <-> AMP + Diphosphate + Tetracosa-6,9,12,15,18-All-Cis-Pentaenoyl Coenzyme A in the endoplasmic reticulum. Long-Chain-Fatty-Acid- Coenzyme A Ligase (EC 6.2.1.3), encoded by SLC27A2 or ACSL4 or ACSL3 or ACSL1 or ACSL5 or ACSL6. PMID 10479480, 9784915. IT - fixed proton
- FAD + 2(S),6-Dimethyl-Heptanoyl Coenzyme A <-> FADH2 + 2,6-Dimethyl-Trans-2-Heptenoyl Coenzyme A in the mitochondrion. RE3185M (EC 1.3.99.3), encoded by ACADM or ACADL or ACADSB. PMID 10407780, 9469587, 9819701.
- H2O + 2,6-Dimethyl-Trans-2-Heptenoyl Coenzyme A <-> 3(S)-Hydroxy-2(S),6-Dimethyl-Heptanoyl Coenzyme A in the mitochondrion. Enoyl Coenzyme A Hydratase (EC 4.2.1.17), encoded by ECHS1 or HADHA or EHHADH or HADHB. PMID 10407780, 9469587, 9819701.
- NAD+ + 3(S)-Hydroxy-2(S),6-Dimethyl-Heptanoyl Coenzyme A <-> H+ + NADH + 3-Oxo-(2S)-Methylisocapryloyl Coenzyme A in the mitochondrion. 3-Hydroxyacyl Coenzyme A Dehydrogenase (EC 1.1.1.35), encoded by HADHA or HSD17B4 or EHHADH or HADH or HSD17B10 or HADHB. PMID 10407780, 9469587, 9819701.
- Oxygen + 25(S)-Trihydroxycoprostanoyl Coenzyme A -> Hydrogen Peroxide + 3Alpha,7Alpha,12Alpha-Trihydroxy-5Beta-Cholest-24-Enoyl Coenzyme A in the mitochondrion. Acyl Coenzyme A Oxidase (EC 1.3.3.6), encoded by ACOX1. PMID 10709654.
- H2O + 3Alpha,7Alpha,12Alpha-Trihydroxy-5Beta-Cholest-24-Enoyl Coenzyme A <-> 24(R),25(R)-Varanoyl Coenzyme A in the mitochondrion. Enoyl Coenzyme A Hydratase (EC 4.2.1.17), encoded by ECHS1 or HADHA or EHHADH or HADHB. PMID 10709654.
- NAD+ + 24(R),25(R)-Varanoyl Coenzyme A <-> H+ + NADH + 24-Oxo-25(R)-Trihydroxycoprostanoyl Coenzyme A in the mitochondrion. 3-Hydroxyacyl Coenzyme A Dehydrogenase (EC 1.1.1.35), encoded by HSD17B4 or EHHADH or HADH or HSD17B10. PMID 10709654.
- Oxygen + 25(S)-Trihydroxycoprostanoyl Coenzyme A -> Hydrogen Peroxide + 3Alpha,7Alpha,12Alpha-Trihydroxy-5Beta-Cholest-24-Enoyl Coenzyme A in the peroxisome. Acyl Coenzyme A Oxidase (EC 1.3.3.6), encoded by ACOX3 or ACOX2 or ACOX1. PMID 10709654.
- H2O + 3Alpha,7Alpha,12Alpha-Trihydroxy-5Beta-Cholest-24-Enoyl Coenzyme A <-> 24(R),25(R)-Varanoyl Coenzyme A in the peroxisome. Enoyl Coenzyme A Hydratase (EC 4.2.1.17), encoded by EHHADH. PMID 10709654.
- NAD+ + 24(R),25(R)-Varanoyl Coenzyme A <-> H+ + NADH + 24-Oxo-25(R)-Trihydroxycoprostanoyl Coenzyme A in the peroxisome. 3-Hydroxyacyl Coenzyme A Dehydrogenase (EC 1.1.1.35), encoded by HSD17B4 or EHHADH. PMID 10709654.
- NAD+ + 24(R),25(R)-Varanoyl Coenzyme A <-> H+ + NADH + 24-Oxo-25(R)-Trihydroxycoprostanoyl Coenzyme A in the cytosol. 3-Hydroxyacyl Coenzyme A Dehydrogenase (EC 1.1.1.35), no gene assigned. PMID 10709654.
- Oxygen + Cis-6-Dodecenoyl Coenzyme A -> Hydrogen Peroxide + Trans,Cis-Lauro-2,6-Dienoyl Coenzyme A in the peroxisome. Acyl Coenzyme A Oxidase (EC 1.3.3.6), encoded by ACOX3 or ACOX2 or ACOX1. PMID 11356164, 7775433.
- H+ + NADPH + 2,4-Decadienoyl Coenzyme A <-> NADP+ + 3-Decenoyl Coenzyme A in the cytosol. 3-Hydroxyacyl Coenzyme A Dehydrogenase (EC 1.1.1.35), encoded by HSD17B10. PMID 11356164, 7775433.
- 2-Methylcrotonoyl Coenzyme A [mitochondrion] <-> 2-Methylcrotonoyl Coenzyme A [cytosol]. Transport of 2-Methylcrotonoyl Coenzyme A into Cytosol, encoded by DBI. PMID 20511713, 11859412, 16908521, 8001684. acyl coA binding protein is localized in cytosol, nucelus, golgi, E.R., mitochondrial inter memebrane space. In mitochondria its released when the integrity of the organelle is compromised. It has wide role in lipid metabolism, also acts as a coA transporter between different cellular compartments. can transport accumulated acyl coAs from cutosol into mitochondria for beta oxidation or into cytosol for either transport into other compartemnts or for elliciting signalling cascades.
- (R)-3-Hydroxybutanoyl Coenzyme A [mitochondrion] <-> (R)-3-Hydroxybutanoyl Coenzyme A [cytosol]. Transport of (R)-3-Hydroxybutanoyl Coenzyme A into Cytosol, encoded by DBI. PMID 20511713, 11859412, 16908521, 8001684. acyl coA binding protein is localized in cytosol, nucelus, golgi, E.R., mitochondrial inter memebrane space. In mitochondria its released when the integrity of the organelle is compromised. It has wide role in lipid metabolism, also acts as a coA transporter between different cellular compartments. can transport accumulated acyl coAs from cutosol into mitochondria for beta oxidation or into cytosol for either transport into other compartemnts or for elliciting signalling cascades.
- Decanoate (N-C10:0) [extracellular space] <-> Decanoate (N-C10:0) [cytosol]. Transport of Decanoate (N-C10:0) by Diffusion, encoded by SLC27A2. simple diffusion of fatty acids freely across membranes
- Decanoate (N-C10:0) [cytosol] <-> Decanoate (N-C10:0) [endoplasmic reticulum]. Transport of Decanoate (N-C10:0) into the E.R. by Diffusion, no gene assigned. simple diffusion of fatty acids freely across membranes
- Oxygen + H+ + NADPH + Decanoate (N-C10:0) -> H2O + NADP+ + W-Hydroxydecanoicacid in the endoplasmic reticulum. Fatty Acid Omega Oxidation (Mc10->W-Ohmc10), Endoplasmatic Reticulum, encoded by CYP4F2 and CYP4F3.
- W-Hydroxydecanoicacid [endoplasmic reticulum] <-> W-Hydroxydecanoicacid [cytosol]. Transport of W-Hydroxydecanoic Acid by Diffusion, no gene assigned. PMID 10331655, 11478366. free fatty acids transported by simple diffusion, fatty acid transport proteins may be involved. Depends on the physiological concentration of these fatty acids.
- H2O + 2 NAD+ + W-Hydroxydecanoicacid -> 3 H+ + 2 NADH + Sebacicacid in the cytosol. Fatty Acid Omega Oxidation (W-Ohmc10->Dc10), encoded by ADH5 and ALDH3A2. The extra one proton was obtained in the product, from the aldehyde form of the omega-hydroxy decanoic acid (i.e. An intermediate not shown in this reaction). This was done in-order to balance the reaction and also to obtain the dicarboxylic form of the decanoic acid.
- ATP + CoA + Sebacicacid -> AMP + Diphosphate + Sebacoyl Coenzyme A in the cytosol. Activation of Sebacic Acidd, no gene assigned. dicarboxylic coa synthetase, origin and gene not known
- Sebacicacid [peroxisome] <-> Sebacicacid [cytosol]. Transport of Sebacic Acid into Cytosol (Diffusion), no gene assigned. simple diffusion of fatty acids freely across membranes
- ATP [cytosol] + CoA [cytosol] + 13-Docosenoate [extracellular space] -> AMP [cytosol] + Diphosphate [cytosol] + 13-Docosenoyl Coenzyme A [cytosol]. Absorption Or Uptake of 13-Docosenoic Acid into Cells, encoded by SLC27A1 or SLC27A2 or SLC27A3 or SLC27A4 or SLC27A5 or SLC27A6. PMID 16868315, 17901542, 17495600. fatty acid transport proteins mediate the uptake of long and very long chain fatty acids. These transport proteins are widely distributed and thought to possess fatty acid activating properties. May requires other proteins also.
- Docosanoic Acid [extracellular space] <-> Docosanoic Acid [cytosol]. Uptake of Docosanoic Acid by Cells by Diffusion, no gene assigned. PMID 10331655, 11478366. free fatty acids transported by simple diffusion, fatty acid transport proteins may be involved. Depends on the physiological concentration of these fatty acids.
- ATP + CoA + Docosanoic Acid -> AMP + Diphosphate + Docosanoyl Coenzyme A in the cytosol. Activation of Docosanoic Acid for Transport, encoded by ACSBG1 or ACSBG2. PMID 16868315, 17762044. cytosolic long chain acyl coA synthatases, also found in E.R.
- Docosanoic Acid [cytosol] <-> Docosanoic Acid [endoplasmic reticulum]. Transport of Docosanoic Acid by Diffusion, no gene assigned. PMID 10331655, 11478365. free fatty acids transported by simple diffusion, fatty acid transport proteins may be involved. Depends on the physiological concentration of these fatty acids.
- 3 Oxygen + 2 H+ + 3 NADPH + Docosanoic Acid -> 4 H2O + 3 NADP+ + Docosanedioicacid in the endoplasmic reticulum. Fatty Acid Omega Oxidation by Hydroxylases (C22->C22Dc), Endoplasmatic Reticulum, encoded by CYP4F2 and CYP4F3. PMID 15716582, 19783438. for the production of dicarboxylic acids.PMID: 15716582,PMID: 19783438. one proton was added to the product for elemental and charge balancing.
- Docosanedioicacid [endoplasmic reticulum] <-> Docosanedioicacid [cytosol]. Transport of Docosanedioic Acid by Diffusion, no gene assigned. PMID 10331655, 11478366. free fatty acids transported by simple diffusion, fatty acid transport proteins may be involved. Depends on the physiological concentration of these fatty acids.
- Docosanedioicacid [cytosol] <-> Docosanedioicacid [extracellular space]. Excretion of Docosanedioic Acid, no gene assigned. PMID 15716582. high levels may be excreted in urine in case of peroxisomal biogenesis disorders
- Oxygen + NADPH + Docosanoic Acid -> H2O + NADP+ + W-Hydroxydocosanoicacid in the endoplasmic reticulum. Fatty Acid Omega Oxidation (C22->W-Ohc22), Endoplasmatic Reticulum, encoded by CYP4F2 and CYP4F3. PMID 15716582, 19783438. omega oxidation of docosanoic acid in rat liver microsomes,showing two possible pathways
- W-Hydroxydocosanoicacid [endoplasmic reticulum] <-> W-Hydroxydocosanoicacid [cytosol]. Transport of W-Hydroxydocosanoic Acid by Diffusion, no gene assigned. PMID 10331655, 11478366. free fatty acids transported by simple diffusion, fatty acid transport proteins may be involved. Depends on the physiological concentration of these fatty acids.
- H2O + 2 NAD+ + W-Hydroxydocosanoicacid -> 2 H+ + 2 NADH + Docosanedioicacid in the cytosol. Fatty Acid Omega Oxidation (W-Ohc22->C22Dc), encoded by ADH5 and ALDH3A2. PMID 15716582. one proton was added to the product for elemental and charge balancing.
- Oxygen + NADPH + Hexadecanoate (N-C16:0) -> H2O + NADP+ + Omega Hydroxy Hexadecanoate (N-C16:0) in the endoplasmic reticulum. Fatty Acid Omega Oxidation (C16->W-Ohc16), Endoplasmatic Reticulum, encoded by CYP4F2 and CYP4F3. PMID 4703570, 9827430, 15060085.
- Omega Hydroxy Hexadecanoate (N-C16:0) [endoplasmic reticulum] <-> Omega Hydroxy Hexadecanoate (N-C16:0) [cytosol]. Transport of W-Hydroxypalmitic Acid by Diffusion, no gene assigned. PMID 10331655, 11478366. free fatty acids transported by simple diffusion, fatty acid transport proteins may be involved. Depends on the physiological concentration of these fatty acids.
- H2O + 2 NAD+ + Omega Hydroxy Hexadecanoate (N-C16:0) -> 2 H+ + 2 NADH + Hexadecanediocacid in the cytosol. Fatty Acid Omega Oxidation (W-Ohc16->C16Dc), encoded by ADH5 and ALDH3A2. PMID 15060085. undergoes series of beta oxidation cycles to generate C8DC,C6DC,C4DC and acetate. The extra one proton was obtained in the product, from the aldehyde form of the omega-hydroxy palmitic acid (i.e. An intermediate not shown in this reaction). This was done in-order to balance the reaction and also to obtain the dicarboxylic form of the palmitic acid.
- Hexadecanediocacid [cytosol] <-> Hexadecanediocacid [endoplasmic reticulum]. Transport of Hexadecanedioc Acid by Diffusion, no gene assigned. PMID 10331655, 11478366. free fatty acids transported by simple diffusion, fatty acid transport proteins may be involved. Depends on the physiological concentration of these fatty acids.
- ATP + CoA + Hexadecanediocacid -> AMP + Diphosphate + Hexadecanedioyl Coenzyme A in the endoplasmic reticulum. Fatty Acid Activation (C16Dc), Endoplasmatic Reticulum, encoded by ACSL5. PMID 15060085. the enzyme is not yet charecterized at the molecular level.this evidence taken from mouse experiment.
- Hexadecanedioyl Coenzyme A [endoplasmic reticulum] <-> Hexadecanedioyl Coenzyme A [cytosol]. Transport of Hexadecanedioyl Coa, encoded by DBI. PMID 20511713, 11859412, 16908521, 8001684. required for the production of C16DC. acyl coA binding protein is localized in cytosol, nucelus, golgi, E.R., mitochondrial inter memebrane space. In mitochondria its released when the integrity of the organelle is compromised. It has wide role in lipid metabolism, also acts as a coA transporter between different cellular compartments. can transport accumulated acyl coAs from cutosol into mitochondria for beta oxidation or into cytosol for either transport into other compartemnts or for elliciting signalling cascades.
- Hexadecanedioyl Coenzyme A [endoplasmic reticulum] -> Hexadecanedioyl Coenzyme A [peroxisome]. Transport of Hexadecanedioyl Coa, encoded by DBI. PMID 20511713, 11859412, 16908521, 8001684. required for the production of short chain DC in peroxisomes. Alternatively C16 DC can also be produced from C18DC and other higher DC. Peroxisomes does not contain ACBP, so this reaction is irrerversible
- NAD+ + CoA + Oxygen + H2O + Hexadecanedioyl Coenzyme A -> H+ + NADH + Acetyl Coenzyme A + Hydrogen Peroxide + Tetradecanedioyl Coenzyme A in the peroxisome. Fatty Acid Beta Oxidation (C16Dc->C14Dc), Peroxisomal, encoded by ACOX1 and EHHADH and HSD17B4 and ACAA1. PMID 15060085, 9827430. to acetyl coA and accumulates and then combines with free carnitine and ultimately excreated in urine
- NAD+ + CoA + Oxygen + H2O + Tetradecanedioyl Coenzyme A -> H+ + NADH + Acetyl Coenzyme A + Hydrogen Peroxide + Dodecanedioyl Coenzyme A in the peroxisome. Fatty Acid Beta Oxidation (C14Dc->C12Dc), Peroxisomal, encoded by ACOX1 and EHHADH and HSD17B4 and ACAA1. PMID 15060085, 9827430, 12651823. as a C3DC.HMDB02095,PMID: 12651823
- H2O + Dodecanedioyl Coenzyme A -> H+ + CoA + Dodecanedioic Acid in the peroxisome. Thioesterification of Dodecanedioyl Coenzyme A for Release into Cytosol, encoded by ACOT8. PMID 15007068, 18538142. human peroxisomal thioesterases are ACOT-4 and ACOT-8. ACOT 4 is specific for C4DC and C5DC, where as ACOT-8 catalyzes wide range of substrates. One proton added to the product for balancing
- Dodecanedioic Acid [peroxisome] <-> Dodecanedioic Acid [cytosol]. Transport of Dodecanedioic Acid by Diffusion, no gene assigned. simple diffusion of fatty acids freely across membranes
- ATP + CoA + Dodecanedioic Acid -> AMP + Diphosphate + Dodecanedioyl Coenzyme A in the cytosol. Activation of Dodecanedioic Acid, no gene assigned. dicarboxylic coa synthetase, origin and gene not known
- NAD+ + CoA + Oxygen + H2O + Dodecanedioyl Coenzyme A -> H+ + NADH + Acetyl Coenzyme A + Hydrogen Peroxide + Sebacoyl Coenzyme A in the peroxisome. Fatty Acid Beta Oxidation (C12Dc->C10Dc), Peroxisomal, encoded by ACOX1 and EHHADH and HSD17B4 and ACAA1. PMID 15060085, 9827430.
- NAD+ + CoA + Oxygen + H2O + Sebacoyl Coenzyme A -> H+ + NADH + Acetyl Coenzyme A + Hydrogen Peroxide + Suberyl Coenzyme A in the peroxisome. Fatty Acid Beta Oxidation (C10Dc->C8Dc), encoded by ACOX1 and EHHADH and HSD17B4 and ACAA1. PMID 15060085, 9827430.
- NAD+ + CoA + Oxygen + H2O + Suberyl Coenzyme A -> H+ + NADH + Acetyl Coenzyme A + Hydrogen Peroxide + Adipoyl Coenzyme A in the peroxisome. Fatty Acid Beta Oxidation (C8Dc->C6Dc), Peroxisomal, encoded by ACOX1 and EHHADH and HSD17B4 and ACAA1. PMID 15060085, 9827430.
- H2O + Adipoyl Coenzyme A -> H+ + CoA + Adipic Acid in the peroxisome. Thioesterification of Adipoyl Coenzyme A for Release into Cytosol, encoded by ACOT8. PMID 15007068, 18538142. human peroxisomal thioesterases are ACOT-4 and ACOT-8. ACOT 4 is specific for C4DC and C5DC, where as ACOT-8 catalyzes wide range of substrates. One proton added to the product for balancing
- Adipic Acid [peroxisome] <-> Adipic Acid [cytosol]. Transport into Cytosol (Diffusion), no gene assigned. simple diffusion of fatty acids freely across membranes
- ATP + CoA + Adipic Acid -> AMP + Diphosphate + Adipoyl Coenzyme A in the cytosol. Activation of Adipic Acid for Formation of Adipoyl Carnitine, no gene assigned. dicarboxylic coa synthetase, origin and gene not known
- NAD+ + CoA + Oxygen + H2O + Adipoyl Coenzyme A -> H+ + NADH + Acetyl Coenzyme A + Hydrogen Peroxide + Succinyl Coenzyme A in the peroxisome. Fatty Acid Beta Oxidation (C6Dc->C4Dc), Peroxisomal, encoded by ACOX1 and EHHADH and HSD17B4 and ACAA1. PMID 15060085, 9827430.
- H2O + Succinyl Coenzyme A -> H+ + CoA + Succinate in the peroxisome. Thioesterification of Succinyl Coenzyme A for Release into Cytosol (EC 3.1.2.3), encoded by ACOT4 or ACOT8. PMID 15007068, 18538142. human peroxisomal thioesterases are ACOT-4 and ACOT-8. ACOT 4 is specific for C4DC and C5DC, where as ACOT-8 catalyzes wide range of substrates. One proton added to the product for balancing
- Oxygen + H2O + Adipoyl Coenzyme A -> Hydrogen Peroxide + 3-Hydroxy-Adipoyl Coenzyme A in the peroxisome. Formation of 3-Hydroxy-Adipoyl Coa (EC 1.3.3.6, 4.2.1.17), encoded by (ACOX1 and ECH1) or (ACOX1 and EHHADH) or (ACOX1 and ECH1) or (ACOX1 and EHHADH). PMID 2739576.
- H2O + 3-Hydroxy-Adipoyl Coenzyme A -> H+ + CoA + 3-Hydroxy-Adipate in the peroxisome. Formation of 3-Hydroxy-Adipate, no gene assigned. PMID 2739576.
- H2O + Suberyl Coenzyme A -> H+ + CoA + Suberic Acid in the peroxisome. Thioesterification of Suberyl Coenzyme A for Release into Cytosol, encoded by ACOT8. PMID 15007068, 18538142. human peroxisomal thioesterases are ACOT-4 and ACOT-8. ACOT 4 is specific for C4DC and C5DC, where as ACOT-8 catalyzes wide range of substrates. One proton added to the product for balancing
- Suberic Acid [peroxisome] <-> Suberic Acid [cytosol]. Transport of Suberic Acid into Cytosol (Diffusion), no gene assigned. simple diffusion of fatty acids freely across membranes
- ATP + CoA + Suberic Acid -> AMP + Diphosphate + Suberyl Coenzyme A in the cytosol. Activation of Suberic Acid for Formation of Suberyl Carnitine, no gene assigned. dicarboxylic coa synthetase, origin and gene not known
- Oxygen + H2O + Suberyl Coenzyme A -> Hydrogen Peroxide + 3-Hydoxy-Suberyl Coenzyme A in the peroxisome. Formation of 3-Hydoxy-Suberyl Coa (EC 1.3.3.6, 4.2.1.17), encoded by (ACOX1 and ECH1) or (ACOX1 and EHHADH) or (ACOX1 and ECH1) or (ACOX1 and EHHADH). The 3-OH-dicarboxylic acids with chain lengths longer than 10 are good substrates for ebta-oxidation
- H2O + 3-Hydoxy-Suberyl Coenzyme A -> H+ + CoA + 3-Hydoxy-Suberic Acid in the peroxisome. Formation of 3-Hydoxy-Suberic Acid, no gene assigned. The 3-OH-dicarboxylic acids with chain lengths longer than 10 are good substrates for ebta-oxidation
- H2O + Sebacoyl Coenzyme A -> H+ + CoA + Sebacicacid in the peroxisome. Thioesterification of Sebacoylcoa for Release into Cytosol, encoded by ACOT8. PMID 15007068, 18538142. human peroxisomal thioesterases are ACOT-4 and ACOT-8. ACOT 4 is specific for C4DC and C5DC, where as ACOT-8 catalyzes wide range of substrates. One proton added to the product for balancing
- Oxygen + H2O + Sebacoyl Coenzyme A -> Hydrogen Peroxide + 3-Hydroxy-Sebacoyl Coenzyme A in the peroxisome. Formation of 3-Hydroxy-Sebacoyl Coa (EC 1.3.3.6, 4.2.1.17), encoded by (ACOX1 and ECH1) or (ACOX1 and EHHADH) or (ACOX1 and ECH1) or (ACOX1 and EHHADH). PMID 8295400, 14708889, 1444166. An infant with glycogen storage disease and prolonged malnourishment showed a urinary organic acid profile during an episode of fasting hypoglycaemia with inappropriate hypoketotic dicarboxylic aciduria that was indistinguishable from that reported in long-chain L-3-hydroxyacyl-CoA dehydrogenase deficiency. Although there was a striking elevation of urinary 3-hydroxydecanedioic acid, the ratios between hydroxydicarboxylic acids were consistent with values reported to be indicate of medium-chain acyl-CoA dehydrogenase deficiency. We suspect that the fasting 3-hydroxydicarboxylic aciduria was at
- H2O + 3-Hydroxy-Sebacoyl Coenzyme A -> H+ + CoA + 3-Hydroxy-Sebacic Acid in the peroxisome. Formation of 3-Hydroxy-Sebacic Acid, no gene assigned. PMID 8295400, 14708889, 1444166. An infant with glycogen storage disease and prolonged malnourishment showed a urinary organic acid profile during an episode of fasting hypoglycaemia with inappropriate hypoketotic dicarboxylic aciduria that was indistinguishable from that reported in long-chain L-3-hydroxyacyl-CoA dehydrogenase deficiency. Although there was a striking elevation of urinary 3-hydroxydecanedioic acid, the ratios between hydroxydicarboxylic acids were consistent with values reported to be indicate of medium-chain acyl-CoA dehydrogenase deficiency. We suspect that the fasting 3-hydroxydicarboxylic aciduria was at
- H2O + 3-Methylbut-2-Enoyl Coenzyme A -> 3-Hydroxyisovaleryl Coenzyme A in the mitochondrion. Fatty Acid Beta Oxidation (C5->C5Oh), Mitochondrial, no gene assigned. alpha keto acid decarboxylase catalyzes leucine degradation, due to the absence of the next enzyme i.e acyl coA dehydrogenase isovaleryl coA accumulates and combines with free carnitine forming C5OH fattyl acyl carnitine.HMDB00754
- 3-Hydroxyisovaleryl Coenzyme A [mitochondrion] <-> 3-Hydroxyisovaleryl Coenzyme A [cytosol]. Transport of 3-Hydroxyisovalerylcoa from Mitochondria into the Cytosol, encoded by DBI. PMID 20511713, 11859412, 16908521, 8001684. acyl coA binding protein is localized in cytosol, nucelus, golgi, E.R., mitochondrial inter memebrane space. In mitochondria its released when the integrity of the organelle is compromised. It has wide role in lipid metabolism, also acts as a coA transporter between different cellular compartments. can transport accumulated acyl coAs from cutosol into mitochondria for beta oxidation or into cytosol for either transport into other compartemnts or for elliciting signalling cascades.
- Glutaryl Coenzyme A [mitochondrion] <-> Glutaryl Coenzyme A [cytosol]. Transport of Glutaryl Coenzyme A from Mitochondria into Cytosol, encoded by DBI. PMID 20511713, 11859412, 16908521, 8001684. acyl coA binding protein is localized in cytosol, nucelus, golgi, E.R., mitochondrial inter memebrane space. In mitochondria its released when the integrity of the organelle is compromised. It has wide role in lipid metabolism, also acts as a coA transporter between different cellular compartments. can transport accumulated acyl coAs from cutosol into mitochondria for beta oxidation or into cytosol for either transport into other compartemnts or for elliciting signalling cascades.
- Isovaleryl Coenzyme A [mitochondrion] -> Isovaleryl Coenzyme A [cytosol]. Transport of Isovaleryl Coenzyme A from Mitochondria into Cytosol, encoded by DBI. PMID 20511713, 11859412, 16908521, 8001684. acyl coA binding protein is localized in cytosol, nucelus, golgi, E.R., mitochondrial inter memebrane space. In mitochondria its released when the integrity of the organelle is compromised. It has wide role in lipid metabolism, also acts as a coA transporter between different cellular compartments. can transport accumulated acyl coAs from cutosol into mitochondria for beta oxidation or into cytosol for either transport into other compartemnts or for elliciting signalling cascades.
- ATP [cytosol] + CoA [cytosol] + Vaccenic Acid [extracellular space] -> AMP [cytosol] + Diphosphate [cytosol] + 11-Octadecenoyl Coenzyme A [cytosol]. Uptake of Vaccenic Acid, encoded by SLC27A1 or SLC27A2 or SLC27A3 or SLC27A4 or SLC27A5 or SLC27A6. PMID 16868315, 17901542, 17495600. fatty acid transport proteins mediate the uptake of long and very long chain fatty acids. These transport proteins are widely distributed and thought to possess fatty acid activating properties. May requires other proteins also.
- H2O + Tetradecadienoyl Coenzyme A -> H+ + CoA + Cia-5,8, Tetradecadienoic Acid in the cytosol. Hydrolysis of Tetradecadienoyl Coenzyme A to Cis-5, 8-Tetradecadienoic Acid (EC 3.1.2.2), no gene assigned. hydrolysis of acylCoA to release the free fatty acids. One proton added to product side for mass and element balancing.
- H2O + Tetradecenoyl Coenzyme A (N-C14:1) -> H+ + CoA + 9E-Tetradecenoic Acid (N-C14:1) in the cytosol. Hydrolysis of Fatty Acyl Coenzyme A (14:1), encoded by ACOT1. Acyl-CoA thioesterases are a group of enzymes that catalyze the hydrolysis of acyl-CoAs to the free fatty acid and coenzyme A (CoASH), providing the potential to regulate intracellular levels of acyl-CoAs, free fatty acids and CoASH. Active towards fatty acyl-CoA with chain-lengths of C12-C16. (Q86TX2 - ACOT1_HUMAN)
- Oxygen + H+ + NADPH + Octanoate (N-C8:0) -> H2O + NADP+ + 7-Hydroxy-Octanoate in the cytosol. Formation of 7-Hydroxy-Octanoate, no gene assigned. PMID 8799296, 2094705. Three new metabolites of medium-chain fatty acid oxidation, 3-, 6- and 7-hydroxyoctanoyl beta-D-glucuronide, were identified in the urine of six infants who were fed a diet enriched in medium-chain triglycerides (MCT). Glucuronides were extracted from the urine by organic solvent extraction with ethyl acetate and by solid-phase extraction on Sep-Pak C18 cartridges. The compounds of interest were also purified from the organic solvent extract by preparative one-dimensional thin-layer chromatography. Cleavage of the glucuronides was achieved by either alkaline hydrolysis or enzymatic hydrolysis 
- H2O + 9E-Tetradecenoyl Coenzyme A -> H+ + CoA + 9E-Tetradecenoic Acid (N-C14:1) in the cytosol. Palmitoyl Coenzyme A Hydrolase (EC 3.1.2.2), encoded by ACOT7 or ACOT2 or BAAT or ACOT4 or ACOT1 or ACOT6 or LOC344967.
- H2O + Cis-Myrist-7-Enoyl Coenzyme A -> H+ + CoA + 7Z-Tetradecenoic Acid in the cytosol. Palmitoyl Coenzyme A Hydrolase (EC 3.1.2.2), encoded by ACOT7 or ACOT2 or BAAT or ACOT4 or ACOT1 or ACOT6 or LOC344967.
- H2O + 5Z-Tetradecenoyl Coenzyme A -> H+ + CoA + 5Z-Tetradecenoic Acid in the cytosol. Palmitoyl Coenzyme A Hydrolase (EC 3.1.2.2), encoded by ACOT7 or ACOT2 or BAAT or ACOT4 or ACOT1 or ACOT6 or LOC344967.
- H2O + 7Z-Hexadecenoyl Coenzyme A -> H+ + CoA + 7Z-Hexadecenoic Acid in the cytosol. Palmitoyl Coenzyme A Hydrolase (EC 3.1.2.2), encoded by ACOT7 or ACOT2 or BAAT or ACOT4 or ACOT1 or ACOT6 or LOC344967.
- H2O + 10Z-Heptadecenoyl Coenzyme A -> H+ + CoA + 10Z-Heptadecenoic Acid in the cytosol. Palmitoyl Coenzyme A Hydrolase (EC 3.1.2.2), encoded by ACOT7 or ACOT2 or BAAT or ACOT4 or ACOT1 or ACOT6 or LOC344967.
- H2O + 9Z-Heptadecenoyl Coenzyme A -> H+ + CoA + 9Z-Heptadecenoic Acid in the cytosol. Palmitoyl Coenzyme A Hydrolase (EC 3.1.2.2), encoded by ACOT7 or ACOT2 or BAAT or ACOT4 or ACOT1 or ACOT6 or LOC344967.
- H2O + 13Z-Octadecenoyl Coenzyme A -> H+ + CoA + 13Z-Octadecenoic Acid in the cytosol. Palmitoyl Coenzyme A Hydrolase (EC 3.1.2.2), encoded by ACOT7 or ACOT2 or BAAT or ACOT4 or ACOT1 or ACOT6 or LOC344967.
- H2O + 9E-Octadecenoic Acid -> H+ + CoA + (9E)-Octadecenoic Acid in the cytosol. Palmitoyl Coenzyme A Hydrolase (EC 3.1.2.2), encoded by ACOT7 or ACOT2 or BAAT or ACOT4 or ACOT1 or ACOT6 or LOC344967.
- ATP + CoA + (9E)-Octadecenoic Acid <-> AMP + Diphosphate + (2E)-Octadecenoyl Coenzyme A in the cytosol. Fatty-Acid- Coenzyme A Ligase (EC 6.2.1.3), encoded by ACSL1. PMID 15292367.
- H2O + 7Z-Octadecenoyl Coenzyme A -> H+ + CoA + 7Z-Octadecenoic Acid in the cytosol. Palmitoyl Coenzyme A Hydrolase (EC 3.1.2.2), encoded by ACOT7 or ACOT2 or BAAT or ACOT4 or ACOT1 or ACOT6 or LOC344967.
- H2O + 13Z-Eicosenoyl Coenzyme A -> H+ + CoA + 13Z-Eicosenoic Acid in the cytosol. Palmitoyl Coenzyme A Hydrolase (EC 3.1.2.2), encoded by ACOT7 or ACOT2 or BAAT or ACOT4 or ACOT1 or ACOT6 or LOC344967.
- H2O + 9Z-Eicosenoyl Coenzyme A -> H+ + CoA + 9Z-Eicosenoic Acid in the cytosol. Palmitoyl Coenzyme A Hydrolase (EC 3.1.2.2), encoded by ACOT7 or ACOT2 or BAAT or ACOT4 or ACOT1 or ACOT6 or LOC344967.
- H2O + 8Z,11Z-Eicosadienoyl Coenzyme A -> H+ + CoA + 8Z,11Z-Eicosadienoic Acid in the cytosol. Palmitoyl Coenzyme A Hydrolase (EC 3.1.2.2), encoded by ACOT7 or ACOT2 or BAAT or ACOT4 or ACOT1 or ACOT6 or LOC344967.
- H2O + 5Z,8Z,11Z-Eicosatrienoyl Coenzyme A -> CoA + 5Z,8Z,11Z-Eicosatrienoic Acid in the cytosol. Palmitoyl Coenzyme A Hydrolase (EC 3.1.2.2), encoded by ACOT7 or ACOT2 or BAAT or ACOT4 or ACOT1 or ACOT6 or LOC344967.
- H2O + 11Z-Docosenoyl Coenzyme A -> H+ + CoA + 11Z-Docosenoic Acid in the cytosol. Palmitoyl Coenzyme A Hydrolase (EC 3.1.2.2), encoded by ACOT7 or ACOT2 or BAAT or ACOT4 or ACOT1 or ACOT6 or LOC344967.
- H2O + Tricosanoyl Coenzyme A -> H+ + CoA + Tricosanoic Acid in the cytosol. Palmitoyl Coenzyme A Hydrolase (EC 3.1.2.2), encoded by ACOT7 or ACOT2 or BAAT or ACOT4 or ACOT1 or ACOT6 or LOC344967.
- H2O + 17Z-Hexacosenoyl Coenzyme A -> H+ + CoA + 17Z-Hexacosenoic Acid in the cytosol. Palmitoyl Coenzyme A Hydrolase (EC 3.1.2.2), encoded by ACOT7 or ACOT2 or BAAT or ACOT4 or ACOT1 or ACOT6 or LOC344967.
- H2O + 11Z,14Z,17Z-Eicosatrienoyl Coenzyme A -> H+ + CoA + 11Z,14Z,17Z-Eicosatrienoic Acid in the cytosol. Palmitoyl Coenzyme A Hydrolase (EC 3.1.2.2), encoded by ACOT7 or ACOT2 or BAAT or ACOT4 or ACOT1 or ACOT6 or LOC344967.
- H2O + 13Z,16Z,19Z-Docosatrienoyl Coenzyme A -> H+ + CoA + 13Z,16Z,19Z-Docosatrienoic Acid in the cytosol. Palmitoyl Coenzyme A Hydrolase (EC 3.1.2.2), encoded by ACOT7 or ACOT2 or BAAT or ACOT4 or ACOT1 or ACOT6 or LOC344967.
- H2O + 13Z,16Z-Docosadienoyl Coenzyme A -> H+ + CoA + 13Z,16Z-Docosadienoic Acid in the cytosol. Palmitoyl Coenzyme A Hydrolase (EC 3.1.2.2), encoded by ACOT7 or ACOT2 or BAAT or ACOT4 or ACOT1 or ACOT6 or LOC344967.
- 11 NAD+ + 11 CoA + 7 Oxygen + 11 H2O + 12Z,15Z,18Z,21Z-Tetracosatetraenoyl Coenzyme A -> 11 H+ + 11 NADH + 12 Acetyl Coenzyme A + 7 Hydrogen Peroxide in the peroxisome. HMR 3053, no gene assigned.
- 11 NAD+ + 11 CoA + 6 Oxygen + 11 H2O + (9Z,12Z,15Z,18Z,21Z)-Tetracosapentaenoyl Coenzyme A -> 11 H+ + 11 NADH + 12 Acetyl Coenzyme A + 6 Hydrogen Peroxide in the peroxisome. HMR 3054 (EC 2.3.1.7), no gene assigned.
- 11 NAD+ + 11 CoA + 11 Oxygen + 11 H2O + (9Z,12Z,15Z,18Z)-Tetracosatetraenoyl Coenzyme A -> 3 H+ + 11 NADH + 12 Acetyl Coenzyme A + 11 Hydrogen Peroxide in the peroxisome. HMR 3055, no gene assigned.
- 10 NAD+ + 10 CoA + 10 Oxygen + 10 H2O + Tricosanoyl Coenzyme A -> 10 H+ + 10 NADH + 10 Acetyl Coenzyme A + 10 Hydrogen Peroxide + Propanoyl Coenzyme A in the peroxisome. HMR 3056 (EC 2.3.1.7), no gene assigned. PMID 16756494.
- Oxygen + Hexacosanoyl Coenzyme A -> Hydrogen Peroxide + (2E)-Hexacosenoyl Coenzyme A in the peroxisome. Acyl Coenzyme A Oxidase (EC 1.3.3.6), encoded by ACOX3 or ACOX1. PMID 7876265, 17458872.
- H2O + (2E)-Hexacosenoyl Coenzyme A -> 3-Hydroxyhexacosanoyl Coenzyme A in the peroxisome. Enoyl Coenzyme A Hydratase (EC 4.2.1.17), encoded by EHHADH. PMID 16385454, 8902629, 9089413.
- NAD+ + 3-Hydroxyhexacosanoyl Coenzyme A -> H+ + NADH + 3-Oxohexacosyl Coenzyme A in the peroxisome. 3-Hydroxyacyl Coenzyme A Dehydrogenase (EC 1.1.1.35, 1.1.1.211), encoded by EHHADH or HSD17B4. PMID 16385454, 8902629, 9089413.
- CoA + 3-Oxohexacosyl Coenzyme A -> Acetyl Coenzyme A + Tetracosanoyl Coenzyme A in the peroxisome. Acetyl Coenzyme A Acyltransferase (Tetracosanoyl Coenzyme A), Peroxisomal (EC 2.3.1.16), encoded by ACAA1. PMID 1679347.
- FAD + Docosanoyl Coenzyme A -> FADH2 + (2E)-Docosenoyl Coenzyme A in the mitochondrion. Medium-Chain Acyl Coenzyme A Dehydrogenase (EC 1.3.8.7, 1.3.8.8, 1.3.8.9, 1.3.99.-), encoded by ACADVL or ACADL or ACADM or ACAD9.
- H2O + (2E)-Docosenoyl Coenzyme A -> 3-Hydroxydocosanoyl Coenzyme A in the mitochondrion. Enoyl Coenzyme A Hydratase (EC 4.2.1.17), encoded by HADHA or ECHS1.

Subsystem: Fatty acid oxidation